Insulin zinc (USP)
KEGG drug D04551
Also called: Lente iletin (TN)

## Efficacy
Antidiabetic, Insulin receptor agonist

## Targets
INSR (CD220)

## Pathways of the targets
Insulin signaling pathway (hsa04910)

## Interactions
CYP induction: CYP1A2

## Class
Antidiabetic agent
DG01636  Insulin preparation
DG01802  Human insulin
Metabolizing enzyme inducer
DG01637  CYP1A2 inducer

## Classification
Drug groups > Antidiabetic agent > DG01636  Insulin preparation > DG01802  Human insulin
Drug groups > Metabolizing enzyme inducer > DG01637  CYP1A2 inducer
Target-based classification of drugs > Protein kinases > Receptor tyrosine kinases (RTK) > INSR family > INSR (CD220)
Drug metabolizing enzymes and transporters [br08309.html] > Drug metabolizing enzymes

## Cross-references
CAS: 8049-62-5
PubChem: 47206396
